Organism: Bordetella bronchiseptica (strain ATCC BAA-588 / NCTC 13252 / RB50) (Alcaligenes bronchisepticus)

Sub-pathway: malonyl-CoA from acetyl-CoA
Step 1 of 1: Acetyl-coenzyme A carboxylase carboxyl transferase subunit alpha, gene accA (BB1737), UniProt Q7WLK8, EC 2.1.3.15
  N(6)-carboxybiotinyl-L-lysyl-[protein] + acetyl-CoA = N(6)-biotinyl-L-lysyl-[protein] + malonyl-CoA [RHEA:54728]
  Location: Cytoplasm
  Evidence for the pathway: by sequence model

Pathway: malonyl-CoA biosynthesis (lipid metabolism) in Bordetella bronchiseptica (strain ATCC BAA-588 / NCTC 13252 / RB50) (Alcaligenes bronchisepticus).
